C1qtnf3 (MGI:MGI:1932136)
Organism: Mus musculus
Type: Gene Ontology causal activity model

Annotated activities:
- C1qtnf3 has identical protein binding [PMID 18783346]
- C1qtnf3 acts causally upstream of or within positive regulation of phosphatidylinositol 3-kinase/protein kinase B signal transduction [PMID 20952387]
- C1qtnf3 acts causally upstream of or within glucose homeostasis [PMID 20952387]
- C1qtnf3 acts causally upstream of or within negative regulation of gluconeogenesis [PMID 20952387]
- C1qtnf3 acts causally upstream of or within positive regulation of ERK1 and ERK2 cascade [PMID 20952387]
Other statements:
- C1qtnf3 (located in extracellular region (part of plasma)) [PMID 20952387]
- C1qtnf3 (located in extracellular region (part of serum)) [PMID 18783346]
- C1qtnf3 (located in extracellular region) [PMID 11071891]
- C1qtnf3 (part of protein-containing complex) [PMID 18783346]